# 18R-HEPE
KEGG compound C18177
Also called: 18R-Hydroxy-5Z,8Z,11Z,14Z,16E-eicosapentaenoic acid

Properties:
- Formula: C20H30O3
- Exact mass: 318.2195
- Mol weight: 318.45

Classification:
- Lipids > FA  Fatty acyls > FA03 Eicosanoids > FA0307 Hydroxy/hydroperoxyeicosapentaenoic acids

Cross-references:
- PubChem: 96024393
- ChEBI: 81563
- LIPIDMAPS: LMFA03070025
